RTN4
Organism: Homo sapiens
Identifier: Q9NQC3
Protein name: Reticulon-4

Regulation collected from pathway and interaction resources:
- FYN (Tyrosine-protein kinase Fyn) acts on RTN4 [DOMINO, PhosphoSite, SPIKE, iPTMnet; PMID 17474147, 16979591]
- MAPKAPK2 (MAP kinase-activated protein kinase 2) acts on RTN4 [HPRD, PhosphoSite, SIGNOR, Sparser, iPTMnet, phosphoELM; PMID 16095439, 22024359]
- CNTNAP1 (Contactin-associated protein 1) acts on RTN4 [HPRD, Ramilowski2015; PMID 14592966]
- KCNA1 (Potassium voltage-gated channel subfamily A member 1) acts on RTN4 [Cellinker; PMID 14592966]
- KCNA2 (Potassium voltage-gated channel subfamily A member 2) acts on RTN4 [Cellinker; PMID 14592966]
- RTN4R (Reticulon-4 receptor) acts on RTN4 [HPMR, HPRD, Ramilowski2015; PMID 11201742]
- Signalling regulators without a cited paper, each acts on RTN4: LINGO1 [Ramilowski2015]; MAPK1 [iPTMnet]
- AR (Androgen receptor) regulates transcription of RTN4 [HTRIdb; PMID 20610535]
- FOXP3 (Forkhead box protein P3) regulates transcription of RTN4 [HTRIdb; PMID 20554955]
- Transcription factors without a cited paper, each regulates transcription of RTN4: E2F1 [PAZAR, ReMap, RegNetwork, TRED, DoRothEA confidence A]
- hsa-miR-146a-3p targets the mRNA of RTN4 [miRTarBase; PMID 32400849]
- hsa-miR-21 targets the mRNA of RTN4 [miR2Disease, miRTarBase; PMID 19253296]
- Phosphorylation at Ser107 by MAPKAPK2 [HPRD, PhosphoSite, SIGNOR, Sparser, phosphoELM; PMID 16095439, 22024359]
- Phosphorylation at Tyr694 by FYN [PhosphoSite]
- Binding partners, no direction known: ABL1 [DOMINO, SPIKE; PMID 17474147]; ARL6IP1 [HINT, IntAct; PMID 33961781, 25416956]; BCL2 [BioGRID, HPRD, Lit-BM-17; PMID 17191123, 11126360]; BCL2L1 [HPRD, SPIKE; PMID 11126360, 16189514]; CERT1 [HPRD, IntAct, SPIKE; PMID 16189514, 29892012, 31515488]; CRMP1 [HPRD, SPIKE; PMID 16169070]; FXR2 [HPRD, SPIKE; PMID 16189514, 16713569]; LRCH4 [HINT, HPRD, SPIKE; PMID 35271311, 16189514]; LRPAP1 [HPRD, SPIKE; PMID 16169070]; NAPA [HPRD, SPIKE; PMID 16189514]; PLEKHF2 [HPRD, SPIKE; PMID 16189514]; PRR13 [HPRD, SPIKE; PMID 16169070]; RAB33A [HPRD, SPIKE; PMID 16189514]; RTN2 [HINT, IntAct; PMID 33961781, 35271311]; RTN3 [HINT, HPRD, HuRI, IntAct, SPIKE; PMID 33961781, 35271311, 12811824, 16189514, 25416956]; SPG21 [HPRD, SPIKE; PMID 16189514]; SRC [DOMINO, SPIKE; PMID 17474147]; UQCRC1 [HPRD, SPIKE; PMID 12067236, 16189514]; UQCRC2 [HPRD, SPIKE; PMID 12067236, 16189514]

Intercellular roles and location: adhesion, cell adhesion, cell surface, cell surface ligand, extracellular, intracellular, plasma membrane, transmembrane